Regulon: ybhL regulon
Species: Sinorhizobium meliloti 1021
Database: RegPrecise 3
Regulator family: RF00520
Regulog: ybhL - Rhizobiales
Regulator type: RNA regulatory element
Size: 1 genes in 1 operons
Method: comparative genomics reconstruction; positions are relative to the first gene's start codon

Regulated operons:
- ybhL. Element: AGGCATGCTGGAGCC... at -100 (score 78.4). Genes: ybhL (SMc03839): Integral membrane protein.
